A compound

Properties
- Formula: C24H44O6(C2H4O)w(C2H4O)z(C2H4O)y(C2H4O)x

This compound is Tween 80.
KEGG compound C11625
Also called: Polysorbate 80

Comment
- w+x+y+z=20
- Same as: D01067

Cross-references
- CAS: 9005-65-6
- PubChem: 13790
- NIKKAJI: J209.268I
